TRNA-queuosine biosynthesis in Sorangium cellulosum (strain So ce56) (Polyangium cellulosum (strain So ce56))

Class: tRNA modification

Member: S-adenosylmethionine:tRNA ribosyltransferase-isomerase, gene queA (sce1651), UniProt A9FI02, EC 2.4.99.17
  7-aminomethyl-7-carbaguanosine(34) in tRNA + S-adenosyl-L-methionine = epoxyqueuosine(34) in tRNA + adenine + L-methionine + 2 H(+) [RHEA:32155]
  Location: Cytoplasm
  Evidence for the pathway: by sequence model
Member: Queuine tRNA-ribosyltransferase, gene tgt (sce1652), UniProt A9FI06, EC 2.4.2.29
  7-aminomethyl-7-carbaguanine + guanosine(34) in tRNA = 7-aminomethyl-7-carbaguanosine(34) in tRNA + guanine [RHEA:24104]
  Cofactors: Zn(2+)
  Evidence for the pathway: by sequence model
